RNA polymerase I transcribes rRNA

Organism: Plasmodium falciparum 3D7
Source: Malaria Parasite Metabolic Pathways (MPMP)

Roles in the map and the genes that fill them:
- AAP4: PF3D7_1318700 (protein aap4)
- RNA Pol I (EC 2.7.7.6): PF3D7_0303300 (DNA-directed RNA polymerases I, II, and III subunit RPABC2, putative); PF3D7_0509400 (RNA polymerase I); PF3D7_1134700 (DNA-directed RNA polymerase I subunit RPA2, putative); PF3D7_1143300 (DNA-directed RNA polymerases I and III subunit RPAC1, putative); PF3D7_1415200 (DNA-directed RNA polymerases I and III subunit RPAC2, putative)
- TAF: PF3D7_1202900 (high mobility group protein B1)
- TBP: PF3D7_0506200 (TATA-box-binding protein); PF3D7_1128200 (multiprotein bridging factor type 1, putative)
- Upstream binding factor (EC 2.7.7.-): PF3D7_1365400 (adenylyltransferase and sulfurtransferase uba4, putative)

Category: Genetic Information Processing > Transcription- Biogenesis of RNA
